1,2-Dichloroethane: biotransformation pathway (enviPath, EAWAG-BBD)

1,2-Dichloroethane is a major commodity chemical that is used, for example, in the manufacture of vinyl chloride. It is a moderately reactive alkylating agent, thus leading to concerns about its environmental fate. Bacteria capable of metabolizing 1,2-dichloroethane have been identified. This metabolism ([http://www.ncbi.nlm.nih.gov/pubmed/7765836|Janssen et al., 1994]) has become a model for bacterial hydrolytic dehalogenation of chlorinated aliphatic compounds ([http://www.ncbi.nlm.nih.gov/pubmed/8565904|Janssen et al., 1995]).